Reaction: O2 + (3R)-3-Hydroxy-8'-apo-beta-carotenol <-> apo-8',15'-apo-Carotenedial + (3R)-3-Hydroxyretinal (SABIO-RK)

Synechocystis sp.: all-trans-8'-apo-beta-carotenal 15,15'-oxygenase (EC 1.13.11.75), sll1541 (P74334). Source: Retinal biosynthesis in Eubacteria: in vitro characterization of a novel carotenoid oxygenase from Synechocystis sp. PCC 6803 (PMID 15686550).
  - O2 + (3R)-3-Hydroxy-8'-apo-beta-carotenol => apo-8',15'-apo-Carotenedial + (3R)-3-Hydroxyretinal; rate law Michaelis-Menten; recombinant; pH 7, 27 °C; concentration((3R)-3-Hydroxy-8'-apo-beta-carotenol) 0 to 9e-05 M, concentration(unknown compound) 0.25 mg/ml, Vmax 1.175e-11 mol/s, Km((3R)-3-Hydroxy-8'-apo-beta-carotenol) 3.1e-05 M